PDE6D-mediated cone OS transport of GRK1_Visual perception (Human)
GO-CAM causal activity model. Organism: Homo sapiens.
Gene products: ARL3, GRK1, PDE6D

Activities in causal order:
1. G protein activity, enabled by ARL3 [GO_REF:0000024]
   input: PDE6D [GO_REF:0000024]
   occurs in: photoreceptor connecting cilium (part of retinal cone cell) [PMID 12417528]
   part of: protein localization to cilium [GO_REF:0000024]
   directly positively regulates (+) step 2 (PDE6D molecular carrier activity) [GO_REF:0000024]

2. molecular carrier activity, enabled by PDE6D [GO_REF:0000024]
   input: GRK1 [GO_REF:0000024]
   occurs in: photoreceptor outer segment (part of retinal cone cell) [GO_REF:0000024]
   part of: protein localization to cilium [GO_REF:0000024]
   directly positively regulates (+) step 3 (GRK1 G protein-coupled receptor kinase activity) [GO_REF:0000024]

3. G protein-coupled receptor kinase activity, enabled by GRK1 [PMID 15946941]
   occurs in: photoreceptor outer segment (part of retinal cone cell) [PMID 12601058]
   part of: negative regulation of opsin-mediated signaling pathway (part of desensitization of G protein-coupled receptor signaling pathway) [PMID 12601058]